Pathway: L-arginine degradation via AST pathway
Organism: Shewanella sp. (strain W3-18-1)

Class: Amino-acid degradation

Sub-pathway: L-glutamate and succinate from L-arginine
Step 2 of 5: N-succinylarginine dihydrolase, gene astB (Sputw3181_1757), UniProt A1RIU9, EC 3.5.3.23
  N(2)-succinyl-L-arginine + 2 H2O + 2 H(+) = N(2)-succinyl-L-ornithine + 2 NH4(+) + CO2 [RHEA:19533]
  Evidence for the pathway: by sequence model
Step 4 of 5: N-succinylglutamate 5-semialdehyde dehydrogenase, gene astD (Sputw3181_3527), UniProt A1RNU4, EC 1.2.1.71
  N-succinyl-L-glutamate 5-semialdehyde + NAD(+) + H2O = N-succinyl-L-glutamate + NADH + 2 H(+) [RHEA:10812]
  Function: Catalyzes the NAD-dependent reduction of succinylglutamate semialdehyde into succinylglutamate.
  Evidence for the pathway: by sequence model
Step 5 of 5: Succinylglutamate desuccinylase, gene astE (Sputw3181_2124), UniProt A1RJV7, EC 3.5.1.96
  N-succinyl-L-glutamate + H2O = L-glutamate + succinate [RHEA:15169]
  Cofactors: Zn(2+)
  Function: Transforms N(2)-succinylglutamate into succinate and glutamate.
  Evidence for the pathway: by sequence model
